siderophore biosynthesis in Escherichia coli ETEC H10407
Subsystem of iETEC_1333, a genome-scale metabolic model of Escherichia coli ETEC H10407. It holds 1 reaction and 1 gene.

1. Salicylate synthase, EC 4.2.99.21
   Isochorismate -> Pyruvate + Salicylate  (cytosol)
   Genes: ETEC_2076